NOTCH2: innate immunity interactions
Curated in InnateDB. Organism: Homo sapiens.

- NOTCH2 interacts with HIF1AN (physical association). anti tag coimmunoprecipitation, epithelial cell, embryonic kidney cell line, PMID 24145445
- ZFP41 interacts with NOTCH2 (physical association). anti tag coimmunoprecipitation, epithelial cell, embryonic kidney cell line, PMID 26186194